Organism: Escherichia coli (strain SE11)

Sub-pathway: ADP-L-glycero-beta-D-manno-heptose from D-glycero-beta-D-manno-heptose 7-phosphate
Step 1 of 4: Bifunctional protein HldE, gene hldE (ECSE_3332), UniProt B6I423, EC 2.7.1.167, 2.7.7.70
  D-glycero-beta-D-manno-heptose 7-phosphate + ATP = D-glycero-beta-D-manno-heptose 1,7-bisphosphate + ADP + H(+) [RHEA:27473]
  D-glycero-beta-D-manno-heptose 1-phosphate + ATP + H(+) = ADP-D-glycero-beta-D-manno-heptose + diphosphate [RHEA:27465]
  Function: Catalyzes the phosphorylation of D-glycero-D-manno-heptose 7-phosphate at the C-1 position to selectively form D-glycero-beta-D-manno-heptose-1,7-bisphosphate.
  Function: Catalyzes the ADP transfer from ATP to D-glycero-beta-D-manno-heptose 1-phosphate, yielding ADP-D-glycero-beta-D-manno-heptose.
  Evidence for the pathway: by sequence model
Step 3 of 4: Bifunctional protein HldE, gene hldE (ECSE_3332), UniProt B6I423, EC 2.7.1.167, 2.7.7.70
  D-glycero-beta-D-manno-heptose 7-phosphate + ATP = D-glycero-beta-D-manno-heptose 1,7-bisphosphate + ADP + H(+) [RHEA:27473]
  D-glycero-beta-D-manno-heptose 1-phosphate + ATP + H(+) = ADP-D-glycero-beta-D-manno-heptose + diphosphate [RHEA:27465]
  Function: Catalyzes the phosphorylation of D-glycero-D-manno-heptose 7-phosphate at the C-1 position to selectively form D-glycero-beta-D-manno-heptose-1,7-bisphosphate.
  Function: Catalyzes the ADP transfer from ATP to D-glycero-beta-D-manno-heptose 1-phosphate, yielding ADP-D-glycero-beta-D-manno-heptose.
  Evidence for the pathway: by sequence model
Step 4 of 4: ADP-L-glycero-D-manno-heptose-6-epimerase, gene hldD (ECSE_3902), UniProt B6I3J9, EC 5.1.3.20
  ADP-D-glycero-beta-D-manno-heptose = ADP-L-glycero-beta-D-manno-heptose [RHEA:17577]
  Cofactors: NADP(+)
  Evidence for the pathway: by sequence model

Pathway: ADP-L-glycero-beta-D-manno-heptose biosynthesis (nucleotide-sugar biosynthesis) in Escherichia coli (strain SE11).
